Regulated entity: SOX2
Type: protein
Organism: Homo sapiens
Identifier: P48431
Protein name: Transcription factor SOX-2

Curated causal relations that act on it:
1. A6/b1 integrin (complex: ITGB1, ITGA6) increases the expression of SOX2 (indirect).
  Evidence (PMID 18757303; Mus musculus): Recombinant human LN-511 alone was suffi- cient to enable self-renewal of mouse ES cells for up to 169 days (31 passages). Cells cultured on LN-511 maintained expression of pluripotency markers, such as Oct4, Sox2, Tert, UTF1, and Nanog ES cells interacted with LN-511 via β1-integrins, mostly a6b1 and aVb1.
2. Av/b1 integrin (complex: ITGB1, ITGAV) increases the expression of SOX2 (indirect).
  Evidence (PMID 18757303; Mus musculus): Recombinant human LN-511 alone was suffi- cient to enable self-renewal of mouse ES cells for up to 169 days (31 passages). Cells cultured on LN-511 maintained expression of pluripotency markers, such as Oct4, Sox2, Tert, UTF1, and Nanog ES cells interacted with LN-511 via β1-integrins, mostly a6b1 and aVb1.
3. CTNNB1 (Catenin beta-1) up-regulates the activity of SOX2 by binding.
  Evidence (PMID 24482235; Mus musculus, MEF cell, HEK-293T cell): The interaction of Beta-catenin with Tcf is important for Beta-catenin s's function in iPSCs induction. In addition, Beta-catenin interacts with Oct4, Sox2, and Klf4, respectively. In the reprogramming process, Beta-catenin further enhances expression of pluripotency-related genes.
4. AKT1 (RAC-alpha serine/threonine-protein kinase) stabilizes SOX2 by phosphorylation at Thr118 (RPRRKTKtLMKKDKY), Thr116 (KYRPRRKtKTLMKKD).
  Evidence (PMID 25042802; Homo sapiens): In contrast, phosphorylation of Sox2 by AKT1 at T118 blocks K119me by Set7 and stabilizes Sox2.
  Evidence (PMID 30894683; Homo sapiens, esophageal squamous cell carcinoma cell line): Phosphorylation of SOX2 at threonine 116 by AKT inhibits the interaction of UBR5 with SOX2 and thus stabilizes SOX2.
5. CDK2 (Cyclin-dependent kinase 2) up-regulates the activity of SOX2 by phosphorylation at Ser251 (VKSEASSsPPVVTSS), Ser37 (AGGNQKNsPDRVKRP).
  Evidence (PMID 26139602; in vitro): Cdk2 physically interacts with Sox2 and phosphorylates Sox2 at Ser 39 and Ser 253 in vitro. Cyclin-dependent kinase-mediated Sox2 phosphorylation enhances the ability of Sox2 to establish the pluripotent state
  Evidence (PMID 26139602; Homo sapiens): Cdk2 physically interacts with Sox2 and phosphorylates Sox2 at Ser 39 and Ser 253 in vitro.
6. EGFR (Epidermal growth factor receptor) stabilizes SOX2 by phosphorylation at Tyr277 (LRDMISMyLPGAEVP).
  Evidence (PMID 31823521; Homo sapiens): These data indicate that EGFR‐induced SOX2 Tyr277 phosphorylation prevents the autophagic degradation of SOX2 and enhances its stability.
7. PAK6 (Serine/threonine-protein kinase PAK 6) up-regulates the quantity of SOX2 by phosphorylation.
  Evidence (PMID 32721391; Homo sapiens): PAK5 promotes the cell stemness ability by phosphorylating SOX2 in lung squamous cell carcinomas. The absence of PAK5 abolishes self-renewal ability of LUSC cells by decreasing the expression and phosphorylation of SOX2 in vitro and in vivo.
8. VRK1 (Serine/threonine-protein kinase VRK1) up-regulates the activity of SOX2 by phosphorylation.
  Evidence (PMID 27334688; Homo sapiens): VRK1, but not kinase-dead VRK1 (K179E), phosphorylated Sox2 (XREF_FIG).
9. CD44 (CD44 antigen) increases the expression of SOX2 by transcriptional regulation (indirect).
  Evidence (PMID 34418441; Homo sapiens, fibroblast, pancreatic ductal carcinoma cell): QRT-PCR data revealed that the CD44 KD in CAF-CM treated PC cells significantly decreased mRNA expression levels of CD44, OPN/SPP1, ALDH1A1, ALDH1A3, KLF4, BMI1, and SOX2
10. EGFR (Epidermal growth factor receptor) increases the expression of SOX2 by transcriptional regulation (indirect).
  Evidence (PMID 19882665; Homo sapiens): We show that egfr-mediated signaling promotes sox2 expression, which in turn binds to the egfr promoter and directly upregulates egfr expression.
11. ERK1/2 (protein family: MAPK3, MAPK1) increases the expression of SOX2 by transcriptional regulation.
  Evidence (PMID 24942200; Mus musculus, P-19 cell): During neural fate specification, nuclear translocation of ERK1/2 is critical for its activation of Sox2 transcription. More-over, melatonin-induced Sox2 expression, through ERK1/ 2 activation, could locate between base pairs2719 and 1708 in the mouse Sox2 gene.
12. ID4 (DNA-binding protein inhibitor ID-4) increases the expression of SOX2 by transcriptional regulation (indirect).
  Evidence (PMID 21531766; Homo sapiens): We found that ID4 enhanced SOX2 protein expression by suppressing microRNA-9* (miR-9*), which can repress SOX2 by targeting its 3'-untranslated region.
13. POU5F1 (POU domain, class 5, transcription factor 1) increases the expression of SOX2 by transcriptional regulation (indirect).
  Evidence (PMID 17068183; Homo sapiens, embryonic stem cell): To enhance our understanding of the molecular basis of this differentiation event in humans, we used a functional genomics approach involving RNA interference-mediated suppression of OCT4 function in a human ESC line and analysis of the resulting transcriptional profiles to identify OCT4-dependent genes in human cells. We detected altered expression of >1,000 genes, including targets regulated directly by OCT4 either positively (NANOG, SOX2, REX1, LEFTB, LEFTA/EBAF DPPA4, THY1, and TDGF1) or negatively (CDX2, EOMES, BMP4, TBX18, Brachyury [T], DKK1, HLX1, GATA6, ID2, and DLX5), as well as targets for the OCT4-associated stem cell regulators SOX2 and NANOG.
14. SOX2/POU5F1 (complex: SOX2, POU5F1) increases the expression of SOX2 by transcriptional regulation.
  Evidence (PMID 31583686): Both SOX2 and SOX17 are able to partner with OCT4 and, as a consequence, recognize and bind specific binding motifs.6, 7 In human and mouse ESCs, SOX2/OCT4 bind to canonical motifs (CTTTGTCATGCAAAT-like), which are composite SOX (CATTGTC-like) and OCT (ATGCAAAT-like) motifs This way SOX17 and SOX2 regulate a common set of pluripotency and GC-related genes (PRDM14, DPPA4, TDGF1, NANOG, LIN28A, TRIM71, OTX2, PIM2) (Fig. 6). Additionally, in TCam-2 cells SOX17 binds to compressed motifs or SOX motifs (not bound by SOX2 in ECs), thereby regulating the PGC specifiers PRDM1 and TFAP2C, the GC-related genes NANOS3 and BMP7 and the cancer-related genes MYC and IGF1 (Fig. 6). In 2102EP cells, SOX2 further binds canonical elements or SOX motifs (not bound by SOX17 in TCam-2), regulating additional pluripotency genes (GDF3, LEFTY2, SALL4, SOX2 and POU5F1) (Fig. 6).
15. SPP1 (Osteopontin) increases the expression of SOX2 by transcriptional regulation (indirect).
  Evidence (PMID 34418441; Homo sapiens, fibroblast, pancreatic ductal carcinoma cell): The OPN/SPP1 KD CAF-CM treated cells significantly reduced the OPN/SPP1, ALDH1A1, ALDH1A3, CD44, KLF4, SOX2, OCT3/4, SOX9, BMI1, and NANOG
16. CTNNB1 (Catenin beta-1) down-regulates the activity of SOX2 by binding.
  Evidence (PMID 24291232; Homo sapiens, MCF-7 cell): The interaction between Sox2 and _-catenin provides a novel mechanism underlying the functional dichotomy of BC cells, which carries potential therapeutic implications.
17. MAPK3 (Mitogen-activated protein kinase 3) down-regulates the activity of SOX2 by phosphorylation at Ser251 (VKSEASSsPPVVTSS).
  Evidence (PMID 29556337; Homo sapiens): Mass spectrum analysis was employed after an in vitro kinase assay in which cells were incubated with or without ERK1-active kinase, and the results demonstrated that Sox2 was phosphorylated by ERK1 directly at S251, which was further verified by western blotting for the specific antibody targeting S251 phosphorylated Sox2 after the in vitro kinase assay. Mechanistically, ERK1 kinase promoted autophagic degradation of Sox2 via phosphorylation of Sox2 at Ser251 and further SUMOylation of Sox2 at Lys245 in non CSCs.
18. UBR5 (E3 ubiquitin-protein ligase UBR5) destabilizes SOX2 by polyubiquitination at Lys115 (YKYRPRRkTKTLMKK).
  Evidence (PMID 30894683; Homo sapiens, esophageal squamous cell carcinoma cell line): We identified UBR5 as a major ubiquitin E3 ligase that induces SOX2 degradation through ubiquitinating SOX2 at lysine 115.
19. CHD8 (ATP-dependent chromatin remodeler CHD8) down-regulates the quantity of SOX2 by transcriptional regulation.
  Evidence (PMID 32839322; Mus musculus): Many of the most significantly up-regulated genes in Chd8+/− and Chd8−/− NPCs are involved in later stages of neuronal development, including Ascl1 [a central driver of neural reprogramming (29)], Dcx, Map2, Nefm, Neurod4, and Neurog1 (Fig. 2 E and F). Additionally, we found that Sox3 is derepressed in both Chd8+/− and Chd8−/− NPCs, and several other Sox TF members (Sox2, Sox7, and Sox11) became derepressed in the Chd8−/− cells
20. KDM5B (Lysine-specific demethylase 5B) represses the expression of SOX2 by transcriptional regulation.
  Evidence (PMID 31776402; Homo sapiens, MDA-MB-231 cell): Phosphorylation of KDM5B at Ser1456 attenuated the occupancy of KDM5B on the promoters of pluripotency genes.
21. WWP2 (NEDD4-like E3 ubiquitin-protein ligase WWP2) down-regulates the quantity of SOX2 by ubiquitination.
  Evidence (PMID 34732716; Homo sapiens): Among the four E3 ligases, only WWP2 knockdown was found to increase SOX2 protein levels in GSCs (Fig. 4A). We first verified that WWP2 ubiquitinates SOX2 in vitro.